Relations of Homo sapiens KRT87P in Comparative Toxicogenomics Database, through Pathway Commons

KRT87P is affected by aristolochic acid A [PMID 33212167].